Text mining of the figure suggests these Homo sapiens genes: SOST, ANGPTL4, CTNNB1, APC, NOTUM, BCL9

Caption: Canonical Wnt/β-Catenin signaling pathway. (A) Off state, absence of Wnt ligands leading to degradation of β-Catenin. (B) On state, the presence of Wnt ligands. R-spondins (RSPOs) is a Wnt signaling agonist that enhances Wnt signaling by binding to the members of the leucine-rich repeat-containing G protein-coupled receptor family on the cell surface
Paper: Environmental Exposure to Heavy Metals Contributes to Diseases Via Deregulated Wnt Signaling Pathways. Madiha Khalid, et al. Iran J Pharm Res. 2021 Spring;20(2):370-382. PMC8457726, F1
Pathway figure: Environmental Exposure to Heavy Metals Contributes to Diseases Via Deregulated Wnt Signaling Pathways
